lipopolysaccharide, E coli O55-B5 (part 2 of 12)
Mus musculus, Comparative Toxicogenomics Database, MeSH C482199

- 3-Hydroxybutyric Acid promotes the reaction [[lipopolysaccharide, E coli O55-B5 co-treated with Galactosamine] results in increased expression of CASP8 protein] (PMID 31332890)
- [lipopolysaccharide, E coli O55-B5 co-treated with Galactosamine] results in increased activity of CASP8 protein (PMID 24830863, 31332890)
- Rotenone inhibits the reaction [[lipopolysaccharide, E coli O55-B5 co-treated with Galactosamine] results in increased activity of CASP8 protein] (PMID 24830863)
- 3-Hydroxybutyric Acid promotes the reaction [[lipopolysaccharide, E coli O55-B5 co-treated with Galactosamine] results in increased expression of CASP9 protein] (PMID 31332890)
- Arsenic Trioxide affects the reaction [lipopolysaccharide, E coli O55-B5 affects the cleavage of CASP9 protein] (PMID 33462182)
- leonurine inhibits the reaction [lipopolysaccharide, E coli O55-B5 results in increased expression of CASP9 protein] (PMID 31005592)
- [lipopolysaccharide, E coli O55-B5 co-treated with Galactosamine] results in increased activity of CASP9 protein (PMID 24830863, 31332890)
- Rotenone inhibits the reaction [[lipopolysaccharide, E coli O55-B5 co-treated with Galactosamine] results in increased activity of CASP9 protein] (PMID 24830863)
- [lipopolysaccharide, E coli O55-B5 co-treated with Benzo(a)pyrene] affects the expression of CAT mRNA (PMID 28987381)
- [lipopolysaccharide, E coli O55-B5 co-treated with Benzo(a)pyrene] affects the expression of CBR1 mRNA (PMID 28987381)
- [trovafloxacin co-treated with lipopolysaccharide, E coli O55-B5] results in increased expression of CCDC6 mRNA (PMID 18930950)
- bisphenol A diglycidyl ether affects the reaction [[cobaltous chloride co-treated with lipopolysaccharide, E coli O55-B5 co-treated with Phloretin] results in increased expression of CCL2 mRNA] (PMID 32408695)
- bisphenol A diglycidyl ether affects the reaction [[lipopolysaccharide, E coli O55-B5 co-treated with Phloretin] affects the expression of CCL2 mRNA] (PMID 32408695)
- bisphenol A diglycidyl ether affects the reaction [[lipopolysaccharide, E coli O55-B5 co-treated with Phlorhizin] affects the expression of CCL2 mRNA] (PMID 32408695)
- Cannabidiol inhibits the reaction [lipopolysaccharide, E coli O55-B5 results in increased expression of CCL2 mRNA] (PMID 19910459)
- [cobaltous chloride co-treated with lipopolysaccharide, E coli O55-B5 co-treated with Phloretin] results in increased expression of CCL2 mRNA (PMID 32408695)
- [Galactosamine co-treated with lipopolysaccharide, E coli O55-B5] results in increased expression of CCL2 mRNA (PMID 28887131)
- leonurine inhibits the reaction [lipopolysaccharide, E coli O55-B5 results in increased expression of CCL2 protein] (PMID 31005592)
- [lipopolysaccharide, E coli O55-B5 co-treated with Phloretin] affects the expression of CCL2 mRNA (PMID 32408695)
- [lipopolysaccharide, E coli O55-B5 co-treated with Phlorhizin] affects the expression of CCL2 mRNA (PMID 32408695)
- lipopolysaccharide, E coli O55-B5 results in increased secretion of and results in increased expression of CCL2 protein (PMID 21724870)
- naringin inhibits the reaction [lipopolysaccharide, E coli O55-B5 results in increased expression of CCL2 mRNA] (PMID 22965302)
- naringin inhibits the reaction [lipopolysaccharide, E coli O55-B5 results in increased secretion of CCL2 protein] (PMID 22965302)
- neocuproine inhibits the reaction [lipopolysaccharide, E coli O55-B5 results in increased expression of CCL2 protein] (PMID 23604539)
- ONO 1301 inhibits the reaction [[Galactosamine co-treated with lipopolysaccharide, E coli O55-B5] results in increased expression of CCL2 mRNA] (PMID 28887131)
- Particulate Matter analog promotes the reaction [lipopolysaccharide, E coli O55-B5 results in increased expression of CCL2 protein] (PMID 12832678)
- tetrathiomolybdate inhibits the reaction [lipopolysaccharide, E coli O55-B5 results in increased expression of CCL2 mRNA] (PMID 21724870)
- tetrathiomolybdate inhibits the reaction [lipopolysaccharide, E coli O55-B5 results in increased secretion of and results in increased expression of CCL2 protein] (PMID 21724870)
- titanium dioxide promotes the reaction [lipopolysaccharide, E coli O55-B5 results in increased secretion of CCL2 protein] (PMID 27216632)
- Vehicle Emissions analog promotes the reaction [lipopolysaccharide, E coli O55-B5 results in increased expression of CCL2 protein] (PMID 12832678)
- [lipopolysaccharide, E coli O55-B5 co-treated with Cannabidiol] results in decreased expression of CCL22 mRNA (PMID 30742662)
- [lipopolysaccharide, E coli O55-B5 co-treated with Dronabinol] results in decreased expression of CCL22 mRNA (PMID 30742662)
- 1,7-dimethylxanthine inhibits the reaction [lipopolysaccharide, E coli O55-B5 results in increased expression of CCL3 mRNA] (PMID 19962977)
- Amiloride inhibits the reaction [lipopolysaccharide, E coli O55-B5 results in increased secretion of CCL3 protein] (PMID 11420121)
- naringin inhibits the reaction [lipopolysaccharide, E coli O55-B5 results in increased expression of CCL3 mRNA] (PMID 22965302)
- naringin inhibits the reaction [lipopolysaccharide, E coli O55-B5 results in increased secretion of CCL3 protein] (PMID 22965302)
- Particulate Matter analog inhibits the reaction [lipopolysaccharide, E coli O55-B5 results in increased expression of CCL3 protein] (PMID 12832678)
- Particulate Matter analog promotes the reaction [lipopolysaccharide, E coli O55-B5 results in increased expression of CCL3 protein] (PMID 12832678)
- Particulate Matter promotes the reaction [lipopolysaccharide, E coli O55-B5 results in increased expression of CCL3 protein] (PMID 11991888)
- Vehicle Emissions analog inhibits the reaction [lipopolysaccharide, E coli O55-B5 results in increased expression of CCL3 protein] (PMID 12832678)
- Vehicle Emissions analog promotes the reaction [lipopolysaccharide, E coli O55-B5 results in increased expression of CCL3 protein] (PMID 12832678)
- [lipopolysaccharide, E coli O55-B5 co-treated with Particulate Matter] results in increased expression of CCL4 mRNA (PMID 15522845)
- [lipopolysaccharide, E coli O55-B5 co-treated with Vehicle Emissions] results in increased expression of CCL4 mRNA (PMID 15522845)
- neocuproine inhibits the reaction [lipopolysaccharide, E coli O55-B5 results in increased expression of CCL4 protein] (PMID 23604539)
- neocuproine inhibits the reaction [lipopolysaccharide, E coli O55-B5 results in increased expression of CCL5 protein] (PMID 23604539)
- Resveratrol inhibits the reaction [lipopolysaccharide, E coli O55-B5 results in increased expression of CCL5 mRNA] (PMID 24041027)
- tin protoporphyrin IX inhibits the reaction [Resveratrol inhibits the reaction [lipopolysaccharide, E coli O55-B5 results in increased expression of CCL5 mRNA]] (PMID 24041027)
- neocuproine inhibits the reaction [lipopolysaccharide, E coli O55-B5 results in increased expression of CCL7 protein] (PMID 23604539)
- [lipopolysaccharide, E coli O55-B5 co-treated with Cannabidiol] results in decreased expression of CCND1 mRNA (PMID 30742662)
- [lipopolysaccharide, E coli O55-B5 co-treated with Cannabidiol] results in decreased expression of CCNE2 mRNA (PMID 30742662)
- 4-hydroxybenzoic acid affects the reaction [lipopolysaccharide, E coli O55-B5 affects the expression of CD14 mRNA] (PMID 39389441)
- KEAP1 gene mutant form promotes the reaction [lipopolysaccharide, E coli O55-B5 results in increased expression of CD36 mRNA] (PMID 23906629)
- [ligustilide co-treated with lipopolysaccharide, E coli O55-B5] results in increased expression of CD36 mRNA (PMID 33130971)
- [trovafloxacin co-treated with lipopolysaccharide, E coli O55-B5] results in decreased expression of CD8B mRNA (PMID 18930950)
- [lipopolysaccharide, E coli O55-B5 co-treated with Cannabidiol] results in decreased expression of CDC25A mRNA (PMID 30742662)
- Ethanol promotes the reaction [lipopolysaccharide, E coli O55-B5 results in decreased expression of CDH5 protein] (PMID 33516661)
- MW167 inhibits the reaction [lipopolysaccharide, E coli O55-B5 results in decreased expression of CDHR3 mRNA] (PMID 37671635)
- [trovafloxacin co-treated with lipopolysaccharide, E coli O55-B5] results in decreased expression of CDK16 mRNA (PMID 18930950)
- [lipopolysaccharide, E coli O55-B5 co-treated with Cannabidiol] results in increased expression of CDKN1A mRNA (PMID 30742662)
- [trovafloxacin co-treated with lipopolysaccharide, E coli O55-B5] results in increased expression of CDKN1A mRNA (PMID 18930950)
- [trovafloxacin co-treated with lipopolysaccharide, E coli O55-B5] results in decreased expression of CEBPA mRNA (PMID 18930950)
- [lipopolysaccharide, E coli O55-B5 co-treated with Cannabidiol] results in increased expression of CEBPB mRNA (PMID 30742662)
- [lipopolysaccharide, E coli O55-B5 co-treated with Particulate Matter] results in increased expression of CH25H mRNA (PMID 15522845)
- [lipopolysaccharide, E coli O55-B5 co-treated with Vehicle Emissions] results in increased expression of CH25H mRNA (PMID 15522845)
- [trovafloxacin co-treated with lipopolysaccharide, E coli O55-B5] results in decreased expression of CHFR mRNA (PMID 18930950)
- [trovafloxacin co-treated with lipopolysaccharide, E coli O55-B5] results in increased expression of CHKA mRNA (PMID 18930950)
- [lipopolysaccharide, E coli O55-B5 co-treated with Cannabidiol] results in decreased expression of CHRNA2 mRNA (PMID 30742662)
- GW 506033X inhibits the reaction [lipopolysaccharide, E coli O55-B5 results in increased phosphorylation of CHUK protein] (PMID 28511573)
- KEAP1 protein affects the reaction [lipopolysaccharide, E coli O55-B5 affects the expression of CHUK protein] (PMID 23906629)
- ligustilide inhibits the reaction [lipopolysaccharide, E coli O55-B5 results in increased phosphorylation of CHUK protein] (PMID 33130971)
- [lipopolysaccharide, E coli O55-B5 co-treated with Dronabinol] results in decreased expression of CISH mRNA (PMID 30742662)
- [trovafloxacin co-treated with lipopolysaccharide, E coli O55-B5] results in increased expression of CLDN14 mRNA (PMID 18930950)
- [trovafloxacin co-treated with lipopolysaccharide, E coli O55-B5] results in decreased expression of CLINT1 mRNA (PMID 18930950)
- CNR1 protein affects the reaction [lipopolysaccharide, E coli O55-B5 results in decreased expression of PRLR mRNA] (PMID 27470501)
- CNR1 protein affects the reaction [lipopolysaccharide, E coli O55-B5 results in increased expression of PTGS2 mRNA] (PMID 27470501)
- CNR1 protein affects the reaction [lipopolysaccharide, E coli O55-B5 results in increased secretion of IL6 protein] (PMID 36858108)
- [CNR1 protein co-treated with lipopolysaccharide, E coli O55-B5] affects the secretion of IFNG1 protein (PMID 36858108)
- [lipopolysaccharide, E coli O55-B5 co-treated with Benzo(a)pyrene] affects the expression of COMT mRNA (PMID 28987381)
- [trovafloxacin co-treated with lipopolysaccharide, E coli O55-B5] results in decreased expression of COMT mRNA (PMID 18930950)
- Resveratrol inhibits the reaction [lipopolysaccharide, E coli O55-B5 results in decreased expression of COX4I1 protein] (PMID 24041027)
- tin protoporphyrin IX inhibits the reaction [Resveratrol inhibits the reaction [lipopolysaccharide, E coli O55-B5 results in decreased expression of COX4I1 protein]] (PMID 24041027)
- [lipopolysaccharide, E coli O55-B5 co-treated with Cannabidiol] results in decreased expression of CPD mRNA (PMID 30742662)
- [lipopolysaccharide, E coli O55-B5 co-treated with Genistein] results in increased expression of CRH mRNA (PMID 21816468)
- [lipopolysaccharide, E coli O55-B5 co-treated with Genistein] results in increased expression of CRH protein (PMID 21816468)
- [lipopolysaccharide, E coli O55-B5 co-treated with Genistein] results in decreased expression of CRHBP mRNA (PMID 21816468)
- [trovafloxacin co-treated with lipopolysaccharide, E coli O55-B5] results in decreased expression of CRK mRNA (PMID 18930950)
- Resveratrol inhibits the reaction [lipopolysaccharide, E coli O55-B5 results in decreased activity of CS protein] (PMID 24041027)
- CSTB gene mutant form results in increased susceptibility to lipopolysaccharide, E coli O55-B5 (PMID 25288807)
- [CSTB gene mutant form results in increased susceptibility to lipopolysaccharide, E coli O55-B5] which results in increased expression of IFNG mRNA (PMID 25288807)
- [CSTB gene mutant form results in increased susceptibility to lipopolysaccharide, E coli O55-B5] which results in increased secretion of IL18 protein (PMID 25288807)
- [CSTB gene mutant form results in increased susceptibility to lipopolysaccharide, E coli O55-B5] which results in increased secretion of IL1B protein (PMID 25288807)
- 2''-galloylhyperin inhibits the reaction [lipopolysaccharide, E coli O55-B5 results in increased expression of CXCL1 protein] (PMID 30849337)
- Dexamethasone inhibits the reaction [lipopolysaccharide, E coli O55-B5 results in increased expression of CXCL1 protein] (PMID 30849337)
- neocuproine inhibits the reaction [lipopolysaccharide, E coli O55-B5 results in increased expression of CXCL1 protein] (PMID 23604539)
- Particulate Matter analog inhibits the reaction [lipopolysaccharide, E coli O55-B5 results in increased expression of CXCL1 protein] (PMID 12832678)
- Particulate Matter analog promotes the reaction [lipopolysaccharide, E coli O55-B5 results in increased expression of CXCL1 protein] (PMID 12832678)
- Particulate Matter promotes the reaction [lipopolysaccharide, E coli O55-B5 results in increased expression of CXCL1 protein] (PMID 11991888)
- Vehicle Emissions analog inhibits the reaction [lipopolysaccharide, E coli O55-B5 results in increased expression of CXCL1 protein] (PMID 12832678)
- Vehicle Emissions analog promotes the reaction [lipopolysaccharide, E coli O55-B5 results in increased expression of CXCL1 protein] (PMID 12832678)
- Vehicle Emissions promotes the reaction [lipopolysaccharide, E coli O55-B5 results in increased expression of CXCL1 protein] (PMID 11991888)
- Particulate Matter promotes the reaction [lipopolysaccharide, E coli O55-B5 results in increased expression of CXCL10 mRNA] (PMID 15522845)
- Simvastatin inhibits the reaction [lipopolysaccharide, E coli O55-B5 results in increased expression of CXCL10 mRNA] (PMID 15187114)
- Simvastatin inhibits the reaction [lipopolysaccharide, E coli O55-B5 results in increased secretion of CXCL10 protein] (PMID 15187114)
- Vehicle Emissions promotes the reaction [lipopolysaccharide, E coli O55-B5 results in increased expression of CXCL10 mRNA] (PMID 15522845)
- naringin inhibits the reaction [lipopolysaccharide, E coli O55-B5 results in increased expression of CXCL15 mRNA] (PMID 22965302)
- naringin inhibits the reaction [lipopolysaccharide, E coli O55-B5 results in increased secretion of CXCL15 protein] (PMID 22965302)
- 1,7-dimethylxanthine inhibits the reaction [lipopolysaccharide, E coli O55-B5 results in increased expression of CXCL2 mRNA] (PMID 19962977)
- 2''-galloylhyperin inhibits the reaction [lipopolysaccharide, E coli O55-B5 results in increased expression of CXCL2 protein] (PMID 30849337)
- Amiloride inhibits the reaction [lipopolysaccharide, E coli O55-B5 results in increased secretion of CXCL2 protein] (PMID 11420121)
- Dexamethasone inhibits the reaction [lipopolysaccharide, E coli O55-B5 results in increased expression of CXCL2 protein] (PMID 30849337)
- neocuproine inhibits the reaction [lipopolysaccharide, E coli O55-B5 results in increased expression of CXCL2 protein] (PMID 23604539)
- [trovafloxacin co-treated with lipopolysaccharide, E coli O55-B5] results in increased expression of CXCL2 mRNA (PMID 18930950)
- [trovafloxacin co-treated with lipopolysaccharide, E coli O55-B5] results in increased expression of CXCL3 mRNA (PMID 18930950)
- [lipopolysaccharide, E coli O55-B5 co-treated with Cannabidiol] results in increased expression of CXCR4 mRNA (PMID 30742662)
- [lipopolysaccharide, E coli O55-B5 co-treated with Dronabinol] results in increased expression of CXCR4 mRNA (PMID 30742662)
- [Galactosamine co-treated with lipopolysaccharide, E coli O55-B5] results in increased expression of CYBA protein (PMID 28887131)
- ONO 1301 inhibits the reaction [[Galactosamine co-treated with lipopolysaccharide, E coli O55-B5] results in increased expression of CYBA protein] (PMID 28887131)
- 3-methyladenine inhibits the reaction [jujuboside A inhibits the reaction [lipopolysaccharide, E coli O55-B5 results in increased expression of CYBB protein]] (PMID 36502962)
- jujuboside A inhibits the reaction [lipopolysaccharide, E coli O55-B5 results in increased expression of CYBB protein] (PMID 36502962)
- [lipopolysaccharide, E coli O55-B5 co-treated with Benzo(a)pyrene] affects the expression of CYP1A1 mRNA (PMID 28987381)
- TDO inhibitor LM10 inhibits the reaction [lipopolysaccharide, E coli O55-B5 results in increased expression of CYP1A1 mRNA] (PMID 24930766)
- [trovafloxacin co-treated with lipopolysaccharide, E coli O55-B5] results in decreased expression of CYP7A1 mRNA (PMID 18930950)
- PTN protein promotes the reaction [lipopolysaccharide, E coli O55-B5 results in increased expression of DCX protein] (PMID 39255863)
- [lipopolysaccharide, E coli O55-B5 co-treated with Cannabidiol] results in increased expression of DDIT4 mRNA (PMID 30742662)
- [lipopolysaccharide, E coli O55-B5 co-treated with Dronabinol] results in increased expression of DDIT4 mRNA (PMID 30742662)
- [trovafloxacin co-treated with lipopolysaccharide, E coli O55-B5] results in decreased expression of DDX17 mRNA (PMID 18930950)
- [trovafloxacin co-treated with lipopolysaccharide, E coli O55-B5] results in decreased expression of DERL2 mRNA (PMID 18930950)
- [lipopolysaccharide, E coli O55-B5 co-treated with Particulate Matter] results in increased expression of DLG5 mRNA (PMID 15522845)
- [lipopolysaccharide, E coli O55-B5 co-treated with Vehicle Emissions] results in increased expression of DLG5 mRNA (PMID 15522845)
- Cannabidiol inhibits the reaction [lipopolysaccharide, E coli O55-B5 results in increased expression of DLL1 mRNA] (PMID 30742662)
- Dronabinol inhibits the reaction [lipopolysaccharide, E coli O55-B5 results in increased expression of DLL1 mRNA] (PMID 30742662)
- [trovafloxacin co-treated with lipopolysaccharide, E coli O55-B5] results in decreased expression of DNAJB2 mRNA (PMID 18930950)
- DNMT1 mutant form inhibits the reaction [lipopolysaccharide, E coli O55-B5 affects the expression of SOCS1 mRNA] (PMID 24440346)
- DNMT1 mutant form inhibits the reaction [lipopolysaccharide, E coli O55-B5 affects the expression of SOCS1 protein] (PMID 24440346)
- DNMT1 mutant form inhibits the reaction [lipopolysaccharide, E coli O55-B5 results in increased expression of IL6 mRNA] (PMID 24440346)
- DNMT1 mutant form inhibits the reaction [lipopolysaccharide, E coli O55-B5 results in increased expression of IL6 protein] (PMID 24440346)
- DNMT1 mutant form inhibits the reaction [lipopolysaccharide, E coli O55-B5 results in increased expression of TNF mRNA] (PMID 24440346)
- DNMT1 mutant form inhibits the reaction [lipopolysaccharide, E coli O55-B5 results in increased expression of TNF protein] (PMID 24440346)
- DNMT1 mutant form inhibits the reaction [lipopolysaccharide, E coli O55-B5 results in increased phosphorylation of JAK2 protein] (PMID 24440346)
- DNMT1 mutant form inhibits the reaction [lipopolysaccharide, E coli O55-B5 results in increased phosphorylation of STAT3 protein] (PMID 24440346)
- SOCS1 mutant form inhibits the reaction [DNMT1 mutant form inhibits the reaction [lipopolysaccharide, E coli O55-B5 results in increased expression of IL6 protein]] (PMID 24440346)
- SOCS1 mutant form inhibits the reaction [DNMT1 mutant form inhibits the reaction [lipopolysaccharide, E coli O55-B5 results in increased expression of TNF protein]] (PMID 24440346)
- SOCS1 mutant form inhibits the reaction [DNMT1 mutant form inhibits the reaction [lipopolysaccharide, E coli O55-B5 results in increased phosphorylation of JAK2 protein]] (PMID 24440346)
- SOCS1 mutant form inhibits the reaction [DNMT1 mutant form inhibits the reaction [lipopolysaccharide, E coli O55-B5 results in increased phosphorylation of STAT3 protein]] (PMID 24440346)
- MW167 inhibits the reaction [lipopolysaccharide, E coli O55-B5 results in decreased expression of DRD2 mRNA] (PMID 37671635)
- [trovafloxacin co-treated with lipopolysaccharide, E coli O55-B5] results in increased expression of DUSP16 mRNA (PMID 18930950)
- [trovafloxacin co-treated with lipopolysaccharide, E coli O55-B5] results in increased expression of DUSP8 mRNA (PMID 18930950)
- [trovafloxacin co-treated with lipopolysaccharide, E coli O55-B5] results in increased expression of EGFR mRNA (PMID 18930950)
- GW 506033X inhibits the reaction [lipopolysaccharide, E coli O55-B5 results in increased phosphorylation of EIF2AK2 protein] (PMID 28511573)
- [trovafloxacin co-treated with lipopolysaccharide, E coli O55-B5] results in increased expression of EIF2S2 mRNA (PMID 18930950)
- [trovafloxacin co-treated with lipopolysaccharide, E coli O55-B5] results in decreased expression of EIF3A mRNA (PMID 18930950)
- [trovafloxacin co-treated with lipopolysaccharide, E coli O55-B5] results in increased expression of EIF6 mRNA (PMID 18930950)
- [trovafloxacin co-treated with lipopolysaccharide, E coli O55-B5] results in increased expression of ERRFI1 mRNA (PMID 18930950)
- [trovafloxacin co-treated with lipopolysaccharide, E coli O55-B5] results in increased expression of ETS2 mRNA (PMID 18930950)
- [trovafloxacin co-treated with lipopolysaccharide, E coli O55-B5] results in decreased expression of FASN mRNA (PMID 18930950)
- [trovafloxacin co-treated with lipopolysaccharide, E coli O55-B5] results in decreased expression of FBXO9 mRNA (PMID 18930950)
- neocuproine inhibits the reaction [lipopolysaccharide, E coli O55-B5 results in increased expression of FGF9 protein] (PMID 23604539)
- 2-chloro-5-nitrobenzanilide inhibits the reaction [ligustilide inhibits the reaction [lipopolysaccharide, E coli O55-B5 results in increased phosphorylation of FOS protein]] (PMID 33130971)
- ligustilide inhibits the reaction [lipopolysaccharide, E coli O55-B5 results in increased phosphorylation of FOS protein] (PMID 33130971)
- [lipopolysaccharide, E coli O55-B5 co-treated with Cannabidiol] results in decreased expression of FOS mRNA (PMID 30742662)
- lipopolysaccharide, E coli O55-B5 promotes the reaction [JUN protein binds to JUNB protein binds to FOS protein binds to FOSB protein binds to FOSL2 protein] (PMID 15187114)
- Simvastatin affects the reaction [lipopolysaccharide, E coli O55-B5 promotes the reaction [JUN protein binds to JUNB protein binds to FOS protein binds to FOSB protein binds to FOSL2 protein]] (PMID 15187114)
- Simvastatin inhibits the reaction [lipopolysaccharide, E coli O55-B5 results in increased expression of FOS protein] (PMID 15187114)
- [trovafloxacin co-treated with lipopolysaccharide, E coli O55-B5] results in increased expression of FOS mRNA (PMID 18930950)
- tempol inhibits the reaction [lipopolysaccharide, E coli O55-B5 results in decreased expression of FTH1 protein] (PMID 38454815)
- [trovafloxacin co-treated with lipopolysaccharide, E coli O55-B5] results in decreased expression of FZD7 mRNA (PMID 18930950)
- [trovafloxacin co-treated with lipopolysaccharide, E coli O55-B5] results in decreased expression of G6PC1 mRNA (PMID 18930950)
- [lipopolysaccharide, E coli O55-B5 co-treated with Cannabidiol] results in increased expression of GAS1 mRNA (PMID 30742662)
- [lipopolysaccharide, E coli O55-B5 co-treated with Dronabinol] results in increased expression of GAS1 mRNA (PMID 30742662)
- [trovafloxacin co-treated with lipopolysaccharide, E coli O55-B5] results in decreased expression of GCGR mRNA (PMID 18930950)
- [trovafloxacin co-treated with lipopolysaccharide, E coli O55-B5] results in decreased expression of GCLC mRNA (PMID 18930950)
- [Galactosamine co-treated with lipopolysaccharide, E coli O55-B5] results in increased expression of GCLM mRNA (PMID 28887131)
- 2-(4-morpholinyl)-8-phenyl-4H-1-benzopyran-4-one affects the reaction [GDF11 protein affects the reaction [[lipopolysaccharide, E coli O55-B5 co-treated with Galactosamine] results in increased expression of GPT protein]] (PMID 37934488)
- 2-(4-morpholinyl)-8-phenyl-4H-1-benzopyran-4-one affects the reaction [GDF11 protein affects the reaction [[lipopolysaccharide, E coli O55-B5 co-treated with Galactosamine] results in increased phosphorylation of MTOR protein]] (PMID 37934488)
- 2-(4-morpholinyl)-8-phenyl-4H-1-benzopyran-4-one affects the reaction [GDF11 protein affects the reaction [[lipopolysaccharide, E coli O55-B5 co-treated with Galactosamine] results in increased phosphorylation of PIK3R1 protein]] (PMID 37934488)
- GDF11 protein affects the reaction [[lipopolysaccharide, E coli O55-B5 co-treated with Galactosamine] results in increased expression of GPT protein] (PMID 37934488)
- GDF11 protein affects the reaction [[lipopolysaccharide, E coli O55-B5 co-treated with Galactosamine] results in increased phosphorylation of MTOR protein] (PMID 37934488)
- GDF11 protein affects the reaction [[lipopolysaccharide, E coli O55-B5 co-treated with Galactosamine] results in increased phosphorylation of PIK3R1 protein] (PMID 37934488)
- [lipopolysaccharide, E coli O55-B5 co-treated with Galactosamine] results in increased expression of GDF11 protein (PMID 37934488)
- PTN protein promotes the reaction [lipopolysaccharide, E coli O55-B5 results in increased expression of GFAP protein] (PMID 39255863)
- [trovafloxacin co-treated with lipopolysaccharide, E coli O55-B5] results in increased expression of GJA1 mRNA (PMID 18930950)
- [trovafloxacin co-treated with lipopolysaccharide, E coli O55-B5] results in decreased expression of GNPNAT1 mRNA (PMID 18930950)
- [trovafloxacin co-treated with lipopolysaccharide, E coli O55-B5] results in decreased expression of GOLGA2 mRNA (PMID 18930950)
- [trovafloxacin co-treated with lipopolysaccharide, E coli O55-B5] results in decreased expression of GOLGA4 mRNA (PMID 18930950)
- (2-(4-(4-isopropoxybenzyl)-phenylamino) imidazoline) inhibits the reaction [beraprost inhibits the reaction [[Galactosamine co-treated with lipopolysaccharide, E coli O55-B5] results in increased expression of GPT protein]] (PMID 28887131)
- (2-(4-(4-isopropoxybenzyl)-phenylamino) imidazoline) inhibits the reaction [ONO 1301 inhibits the reaction [[Galactosamine co-treated with lipopolysaccharide, E coli O55-B5] results in increased expression of GPT protein]] (PMID 28887131)
- 3-Hydroxybutyric Acid promotes the reaction [[lipopolysaccharide, E coli O55-B5 co-treated with Galactosamine] results in increased expression of GPT protein] (PMID 31332890)
- Acetylcysteine inhibits the reaction [[Galactosamine co-treated with lipopolysaccharide, E coli O55-B5] results in increased expression of GPT protein] (PMID 28887131)
- beraprost inhibits the reaction [[Galactosamine co-treated with lipopolysaccharide, E coli O55-B5] results in increased expression of GPT protein] (PMID 28887131)
- [Galactosamine co-treated with lipopolysaccharide, E coli O55-B5] results in increased expression of GPT protein (PMID 28887131)
- [lipopolysaccharide, E coli O55-B5 co-treated with Galactosamine] results in increased activity of GPT protein (PMID 24830863)
- [lipopolysaccharide, E coli O55-B5 co-treated with Galactosamine] results in increased expression of GPT protein (PMID 31332890, 37934488)
- ONO 1301 inhibits the reaction [[Galactosamine co-treated with lipopolysaccharide, E coli O55-B5] results in increased expression of GPT protein] (PMID 28887131)
- Rotenone inhibits the reaction [[lipopolysaccharide, E coli O55-B5 co-treated with Galactosamine] results in increased activity of GPT protein] (PMID 24830863)
- stattic inhibits the reaction [[Galactosamine co-treated with lipopolysaccharide, E coli O55-B5] results in increased expression of GPT protein] (PMID 28887131)
- [lipopolysaccharide, E coli O55-B5 co-treated with Benzo(a)pyrene] affects the expression of GPX3 mRNA (PMID 28987381)
